Olfr551 (MGI:MGI:3030385)
Organism: Mus musculus
Type: Gene Ontology causal activity model

Annotated activities:
- Or52p2 acts causally upstream of or within sensory perception of smell [PMID 14611657]
- Or52p2 acts causally upstream of or within G protein-coupled receptor signaling pathway [PMID 14611657]
- Or52p2 has olfactory receptor activity [PMID 14611657]
Other statements:
- Or52p2 (located in membrane) [PMID 14611657]